Curated chemical-gene interactions, Comparative Toxicogenomics Database
Organism: Helicoverpa armigera

Effects on cell and tissue processes:
- [2,4-dihydroxy-7-methoxy-1,4-benzoxazin-3-one results in decreased response to insecticide] which results in decreased susceptibility to the compound, in Body Regions (PMID 30765054)
- [coumarin results in decreased response to insecticide] which results in decreased susceptibility to the compound, in Body Regions (PMID 30765054)
- [flavone results in decreased response to insecticide] which results in decreased susceptibility to the compound, in Body Regions (PMID 30765054)
- [Piperonyl Butoxide affects response to insecticide] which results in increased susceptibility to the compound, in Body Regions (PMID 30765054)
- [visnagin results in decreased response to insecticide] which results in decreased susceptibility to the compound, in Body Regions (PMID 30765054)

Compound: Methomyl (MeSH D008724)
